plitidepsin
Homo sapiens, Comparative Toxicogenomics Database, MeSH C098980

Plitidepsin results in increased activity of protein:
- MAPK8, RAC1 (PMID 18089842)

Interactions in context:
- AKT1 protein affects the reaction [plitidepsin results in increased activity of MAPK8 protein] (PMID 18089842)
- plitidepsin results in increased phosphorylation of and results in increased activity of AKT1 protein (PMID 18089842)
- EEF1A1 protein results in increased susceptibility to plitidepsin (PMID 33495306)

Effects on cell and tissue processes:
- plitidepsin results in decreased cellular metabolic process, in HEK293 Cells (PMID 33495306)
- EEF1A1 protein affects the reaction [plitidepsin results in decreased viral genome replication], in HEK293 Cells (PMID 33495306)
- plitidepsin results in decreased viral genome replication, in Embryonic Stem Cells, Alveolar Epithelial Cells, Cells, Cultured (PMID 33495306)
- plitidepsin inhibits the reaction [ACE2 protein results in increased viral life cycle], in Lung (PMID 33495306)
- plitidepsin results in decreased viral RNA genome replication, in HEK293 Cells (PMID 33495306)
- plitidepsin results in decreased viral translation, in HEK293 Cells (PMID 33495306)
